ST6GALNAC4, ST6 (alpha-N-acetyl-neuraminyl-2,3-beta-galactosyl-1,3)-N-acetylgalactosaminide alpha-2,6-sialyltransferase 4 (Homo sapiens)
============================================================

Lipid-related gene in the LIPID MAPS Proteome Database (LMP000246). Gene ID 27090. UniProt Q9H4F1.

Synonyms: IV; SIAT3-C; SIAT3C; SIAT7-D; SIAT7D; ST6GALNACIV; ST6GalNAc
Map Location: 9q34
EC Number: 2.4.99.7
Summary: The protein encoded by this gene is a type II membrane protein that catalyzes the transfer of sialic acid from CMP-sialic acid to galactose-containing substrates. The encoded protein prefers glycoproteins rather than glycolipids as substrates and shows restricted substrate specificity, utilizing only the trisaccharide sequence Neu5Ac-alpha-2,3-Gal-beta-1,3-GalNAc. In addition, it is involved in the synthesis of ganglioside GD1A from GM1B. The encoded protein is normally found in the Golgi apparatus but can be proteolytically processed to a soluble form. This protein is a member of glycosyltransferase family 29. Transcript variants encoding different isoforms have been found for this gene. [provided by RefSeq, Jul 2008]
Catalytic Activity: CMP-N-acetylneuraminate + N-acetyl-alpha- neuraminyl-(2->3)-beta-D-galactosyl-(1->3)-N-acetyl-D- galactosaminyl-R = CMP + N-acetyl-alpha-neuraminyl-(2->3)-beta-D- galactosyl-(1->3)-(N-acetyl-alpha-neuraminyl-(2->6))-N-acetyl-D- galactosaminyl-R.
Function: Involved in the biosynthesis of ganglioside GD1A from GM1B. Transfers CMP-NeuAc with an alpha-2,6-linkage to GalNAc residue on NeuAc-alpha-2,3-Gal-beta-1,3-GalNAc of glycoproteins and glycolipids. Prefers glycoproteins to glycolipids (By similarity).
Pathway: Protein modification; protein glycosylation.
Similarity: Belongs to the glycosyltransferase 29 family.
Subcellular Location: Golgi apparatus membrane ; Single-pass type II membrane protein .
Tissue Specificity: Ubiquitous.
Reactome pathways: O-linked glycosylation; O-linked glycosylation of mucins; Sialic acid metabolism; Termination of O-glycan biosynthesis
GO function: (alpha-N-acetylneuraminyl-2,3-beta-galactosyl-1,3)-N-acetyl-galactosaminide 6-alpha-sialyltransferase activity (IEA); sialyltransferase activity (TAS)
GO process: cellular protein metabolic process (TAS); glycolipid metabolic process (TAS); O-glycan processing (TAS); post-translational protein modification (TAS); sialylation (TAS)
GO component: Golgi membrane (TAS); integral component of membrane (IEA)
Domains: Glycosyl transferase, family 29